Bertram2002_Gprotein_SynapticSignal (BioModels MODEL1006230024)

Publication: PMID 11976397

This a model from the article:
Role for G protein Gbetagamma isoform specificity in synaptic signal processing: a computational study.
Bertram R, Arnot MI, Zamponi GW. J Neurophysiol 2002 May;87(5):2612-23 11976397 ,
Abstract:
Computational modeling is used to investigate the functional impact of G protein-mediated presynaptic autoinhibition on synaptic filtering properties. It is demonstrated that this form of autoinhibition, which is relieved by depolarization, acts as a high-pass filter. This contrasts with vesicle depletion, which acts as a low-pass filter. Model parameters are adjusted to reproduce kinetic slowing data from different Gbetagamma dimeric isoforms, which produce different degrees of slowing. With these sets of parameter values, we demonstrate that the range of frequencies filtered out by the autoinhibition varies greatly depending on the Gbetagamma isoform activated by the autoreceptors. It is shown that G protein autoinhibition can enhance the spatial contrast between a spatially distributed high-frequency signal and surrounding low-frequency noise, providing an alternate mechanism to lateral inhibition. It is also shown that autoinhibition can increase the fidelity of coincidence detection by increasing the signal-to-noise ratio in the postsynaptic cell. The filter cut, the input frequency below which signals are filtered, depends on several biophysical parameters in addition to those related to Gbetagamma binding and unbinding. By varying one such parameter, the rate at which transmitter unbinds from autoreceptors, we show that the filter cut can be adjusted up or down for several of the Gbetagamma isoforms. This allows for great synapse-to-synapse variability in the distinction between signal and noise.
This model was taken from the CellML repository and automatically converted to SBML.
The original model was: Bertram R, Arnot MI, Zamponi GW. (2002) - version=1.0
The original CellML model was created by:
Catherine Lloyd
The University of Auckland


Rules and equations
- d(V)/dt = (-(i_Na + i_K + i_leak - i_app)) / Cm
- d(n)/dt = alpha_n * (1 - n) - beta_n * n
- d(R)/dt = kr_plus * Ca * (1 - R) - kr_minus * R
- d(a)/dt = ka_plus * T * (1 - a) - ka_minus * a
- d(C1)/dt = beta * C2 + kG_minus * C_G1 - C1 * (4 * alpha + kG_plus)
- d(C2)/dt = 4 * alpha * C1 + 2 * beta * C3 + kG2_minus * C_G2 - C2 * (beta + 3 * alpha + kG_plus)
- d(C3)/dt = 3 * alpha * C2 + 3 * beta * C4 + kG3_minus * C_G3 - C3 * (2 * beta + 2 * alpha + kG_plus)
- d(C4)/dt = 2 * alpha * C3 + 4 * beta * O - C4 * (3 * beta + alpha)
- d(C_G1)/dt = beta_ * C_G2 + kG_plus * C1 - C_G1 * (4 * alpha_ + kG_minus)
- d(C_G2)/dt = 4 * alpha_ * C_G1 + 2 * beta_ * C_G3 + kG_plus * C2 - C_G2 * (beta_ + 3 * alpha_ + kG2_minus)
- d(C_G3)/dt = 3 * alpha_ * C_G2 + kG_plus * C3 - C_G3 * (2 * beta_ + kG3_minus)
- i_app = {IstimAmplitude if time >= IstimStart and time <= IstimEnd and time - IstimStart - floor((time - IstimStart) / IstimPeriod) * IstimPeriod <= IstimPulseDuration; otherwise 0}
- i_Na = 120 * x_infinity^3 * (1 - n) * (V - 120)
- x_infinity = alpha_x / (alpha_x + beta_x)
- alpha_x = 0.2 * (V + 40) / (1 - 1 * exp((-(V + 40)) / 10))
- beta_x = 8 * exp(1 / (-(V + 65 / 18)))
- i_K = 36 * n^4 * (V + 77) / 1
- alpha_n = 0.02 * (V + 55) / (1 - exp((-(V + 55)) / 10))
- beta_n = 0.25 * exp((-(V + 65)) / 80)
- i_leak = 0.3 * (V + 54)
- T = T_bar * R
- Ca_open = sigma / (2 * Dc * r * pi)
- sigma = (-5.182) * i_V
- i_V = g_Ca * P * 2 * F * V / (R_gas_const * Temp) * Ca_ex / (1 - exp(2 * F * V / (R_gas_const * Temp)))
- Ca = O * Ca_open + 0.1
- alpha = 0.45 * exp(V / 22)
- alpha_ = alpha / 8
- beta = 0.015 * exp((-V) / 14)
- beta_ = beta * 8
- kG_plus = 3 * a / (680 + 320 * a)
- O = 1 - C1 - C2 - C3 - C4 - C_G1 - C_G2 - C_G3
- C_G = C_G1 + C_G2 + C_G3

Parameters
R_gas_const = 8314.41; Temp = 310; F = 96485; V = -65; Cm = 1; IstimStart = 10; IstimEnd = 50000; IstimAmplitude = 40; IstimPeriod = 100; IstimPulseDuration = 1; n = 0; T_bar = 4000
R = 0; kr_plus = 0.15; kr_minus = 2.5; Ca_ex = 2000; Dc = 220; r = 10; g_Ca = 1.2; P = 0.006; kG_minus = 0.00025; kG2_minus = 0.016; kG3_minus = 1.024; a = 0
ka_plus = 200; ka_minus = 0.0015; C1 = 1; C2 = 0; C3 = 0; C4 = 0; C_G1 = 0; C_G2 = 0; C_G3 = 0